Organism: Homo sapiens
Source: CORUM
Cell line: human GDF11 and COS cells expressing mouse type I receptors; HepG2 cells were used for gene reporter
Purification: cross-linking study; protein complementation assay; pull down
Reference: PMID 16845371

Subunits (3):
- GDF11 (growth differentiation factor 11): Growth/differentiation factor 11
- ACVR1C (activin A receptor type 1C): Activin receptor type-1C
- ACVR2B (activin A receptor type 2B): Activin receptor type-2B

Complex: ACVR1C-ACVR2B-GDF11 complex
GDF11 interacts with ALK4 (ACVR1B) and ALK5 (TGFBR1) and with lower frequency also with ALK7 (ACVR1C) in the presence of ACVR2B receptors (PMID: 16845371).
Synonyms: ALK7-ACVR2B-GDF11 complex
Functions: transforming growth factor beta receptor signaling pathway; anterior/posterior axis specification; cytokine-mediated signaling pathway; activin receptor signaling pathway; regulation of embryonic development; regulation of SMAD protein signal transduction
Drugs: The activin receptor competitor luspatercept (ACE-536) binds preferentially to GDF11 and GDF8 (myostatin) before they can interact with the activin receptor and thus luspatercept inhibits the signal transduction cascade and promotes erythropoiesis (PMID: 24658078).
